MNXR191586: 1-acylglycerophosphocholine O-acyltransferase

Reaction: hexadecanoyl-CoA + 1-Palmitoylglycerophosphocholine = H(+) + 1,2-dihexadecanoyl-sn-glycero-3-phosphocholine + CoA
Mass and charge balanced.
Compounds:
- hexadecanoyl-CoA (MNXM1106160; chebi:57379), C37H62N7O17P3S, charge -4, SMILES CCCCCCCCCCCCCCCC(=O)SCCNC(=O)CCNC(=O)[C@H](O)C(C)(C)COP(=O)([O-])OP(=O)([O-])OC[C@H]1O[C@@H](N2C=NC3=C2N=CN=C3N)[C@H](O)[C@@H]1OP(=O)([O-])[O-]
- 1-Palmitoylglycerophosphocholine (MNXM1107743; keggC:C04102), C24H51NO7P, charge 1, SMILES CCCCCCCCCCCCCCCC(=O)OCC(O)COP(=O)(O)OCC[N+](C)(C)C
- H(+) (MNXM1; mnx:PROTON), H, charge 1, SMILES [H+]
- 1,2-dihexadecanoyl-sn-glycero-3-phosphocholine (MNXM32122; chebi:72999), C40H80NO8P, charge 0, SMILES CCCCCCCCCCCCCCCC(=O)OC[C@H](COP(=O)([O-])OCC[N+](C)(C)C)OC(=O)CCCCCCCCCCCCCCC
- CoA (MNXM727276; chebi:57287), C21H32N7O16P3S, charge -4, SMILES CC(C)(COP(=O)([O-])OP(=O)([O-])OC[C@H]1O[C@@H](N2C=NC3=C2N=CN=C3N)[C@H](O)[C@@H]1OP(=O)([O-])[O-])[C@@H](O)C(=O)NCCC(=O)NCCS
EC numbers: 2.3.1.23 (1-acylglycerophosphocholine O-acyltransferase)

The same reaction in each source database:
- SABIO-RK 12156: Palmitoyl-CoA + Palmitoyllysophosphatidylcholine = Coenzyme A + 1,2-Dipalmitoyl-sn-glycero-3-phosphocholine
